# beta-1,2-xylosyltransferase
KEGG ortholog K11702
Symbol: CXT1
EC: 2.4.2.-

## Functional classification
KEGG Orthology (KO) > Brite Hierarchies > Protein families: metabolism > Glycosyltransferases
Glycosyltransferases > Polysaccharide > Other polysaccharide

## References
Klutts JS et al. A beta-1,2-xylosyltransferase from Cryptococcus neoformans defines a new family of glycosyltransferases. J Biol Chem 282:17890-9 (2007) doi:10.1074/jbc.M701941200
Castle SA et al. Beta1,2-xylosyltransferase Cxt1p is solely responsible for xylose incorporation into Cryptococcus neoformans glycosphingolipids. Eukaryot Cell 7:1611-5 (2008) doi:10.1128/EC.00458-07
